# PHF2
Type: protein
Organism: Homo sapiens
Identifier: O75151
Protein name: Lysine-specific demethylase PHF2

Targets:
1. PHF2 up-regulates the activity of ARID5B by binding. PMID 21532585
2. PHF2 up-regulates the activity of H3-3A by demethylation at Lys5. PMID 21532585
3. PHF2 up-regulates the activity of H3-4 by demethylation at Lys5. PMID 21532585
4. PHF2 up-regulates the activity of H3C1 by demethylation at Lys5. PMID 21532585
5. PHF2 down-regulates the activity of H3-3A by demethylation at Lys10. PMID 21532585
6. PHF2 down-regulates the activity of H3-4 by demethylation at Lys10. PMID 21532585
7. PHF2 down-regulates the activity of H3C1 by demethylation at Lys10. PMID 21532585
8. PHF2 down-regulates the activity of Histone H3 (protein family) by demethylation. PMID 21532585